Causal activity model. Organism: Xenopus laevis.

1. activity of p2ry4.L [mutant phenotype: PMID 30069871]
   is causally upstream of or within mesoderm migration involved in gastrulation [mutant phenotype: PMID 30069871]

2. activity of p2ry4.L [mutant phenotype: PMID 30069871]
   is causally upstream of or within head development [mutant phenotype: PMID 30069871]

Gene products: p2ry4.L

Model: XB-ART-55162. Nucleotide receptor P2RY4 is required for head formation via induction and maintenance of head organizer in Xenopus laevis. PMID: 30069871